Akap9 (MGI:MGI:2178217)
GO-CAM causal activity model. Organism: Mus musculus.

Annotated activities:
- Akap9 acts causally upstream of or within Sertoli cell development (occurs in Sertoli cell; occurs in seminiferous tubule) [mutant phenotype: PMID 23608191]
- Akap9 acts causally upstream of or within spermatogenesis (occurs in seminiferous tubule) [mutant phenotype: PMID 23608191]
- Akap9 has protein binding; input Tsnax [physical interaction: PMID 12036294]
Other statements:
- Akap9 (located in Golgi apparatus (part of retinal cell; part of retina)) [direct assay: PMID 22031837]
- Akap9 (located in centrosome (part of retina; part of retinal cell)) [direct assay: PMID 22031837]
- Akap9 (located in centrosome) [sequence orthology: PMID 20096683]
- Akap9 (located in ciliary basal body (part of camera-type eye photoreceptor cell; part of retina)) [direct assay: PMID 22031837]
- Akap9 (located in cytoplasm) [direct assay: PMID 12036294]
- Akap9 (located in pericentriolar material) [direct assay: PMID 12840069]